Pathway figure: Transcriptomic Analysis of Paeonia delavayi Wild Population Flowers to Identify Differentially Expressed Genes Involved in Purple-Red and Yellow Petal Pigmentation
Paper: Transcriptomic Analysis of Paeonia delavayi Wild Population Flowers to Identify Differentially Expressed Genes Involved in Purple-Red and Yellow Petal Pigmentation. Qianqian Shi, et al. PLoS One. 2015;10(8):e0135038. PMC4534100, F4
Automatic matches of the figure's words to Homo sapiens gene names (unchecked): LYST

Caption: Red and yellow lines indicate up-regulated genes in purple-red and yellow petals, respectively.
